Compound: Flumioxazin
KEGG compound C11035
Also called: S-53482

[Properties]
- Formula: C19H15FN2O4
- Exact mass: 354.1016
- Mol weight: 354.3318

[Cross-references]
- CAS: 103361-09-7
- PubChem: 13218
- ChEBI: 8939
- NIKKAJI: J664.809F
